Pathway: glycogen biosynthesis
Organism: Cutibacterium acnes (strain DSM 16379 / KPA171202) (Propionibacterium acnes)

Class: Glycan biosynthesis

Member: 1,4-alpha-glucan branching enzyme GlgB, gene glgB (PPA1111), UniProt Q6A8Q7, EC 2.4.1.18
  Transfers a segment of a (1->4)-alpha-D-glucan chain to a primary hydroxy group in a similar glucan chain.
  Function: Catalyzes the formation of the alpha-1,6-glucosidic linkages in glycogen by scission of a 1,4-alpha-linked oligosaccharide from growing alpha-1,4-glucan chains and the subsequent attachment of the oligosaccharide to the alpha-1,6 position.
  Evidence for the pathway: by sequence model
Member: Glucose-1-phosphate adenylyltransferase, gene glgC (PPA0640), UniProt Q6AA20, EC 2.7.7.27
  alpha-D-glucose 1-phosphate + ATP + H(+) = ADP-alpha-D-glucose + diphosphate [RHEA:12120]
  Evidence for the pathway: by sequence model
